BMPR1A (bone morphogenetic protein receptor, type IA)
Signalling relations curated in SPIKE. Organism: Homo sapiens.

Interacts with: SMAD1 (IP) [PMID 16189514]; BMP7 (IP) [PMID 16189514]; BMP2 (Y2H) [PMID 17145710, 19804412]; BMP5 (IP) [PMID 16189514]; TGFBRAP1 (IP) [PMID 16189514]; BMP4 (IP) [PMID 16189514]